Slc25a42 (MGI:MGI:1920345)
Organism: Mus musculus
Type: Gene Ontology causal activity model

Other statements:
- Slc25a42 (located in mitochondrial inner membrane) [PMID 12865426]
- Slc25a42 (located in mitochondrion) [PMID 18614015]